Data on one enzyme class from the literature (BRENDA) (part 3 of 3)
Reaction: The enzyme catalyzes two essential functions in the SUMO pathway: processing of full-length SUMO-1, SUMO-2 and SUMO-3 to their mature forms and deconjugation of SUMO-1, SUMO-2 and SUMO-3 from targeted proteins. Deconjugates SUMO-1 from homeodomain-interacting protein kinase 2. Deconjugates SUMO-1 from histone deacetylase 1, which decreases its transcriptional repression activity. Cleavage of Gly97-/-His98 bond in the SUMO-1 precursor with release of the propeptide His-Ser-Thr-Val. Cleavage of Gly93-/-Val94 bond in the SUMO-2 precursor with release of the propeptide Val94-Thyr. Cleavage of the Gly92-/-Val93 in the SUMO-3 precursor with release of the propeptide Pro-Glu-Ser-Ser-Leu-Ala-Gly-His-Ser-Phe.

Subunits:
- in the crystal structure of human SENP1 complexed with unprocessed SUMO1, PDB: 2IY1, the catalytic Cys603 is located in a cleft which, upon substrate binding, closes to form a channel-like structure; Homo sapiens [Qiao 2011]

Molecular weight:
- 120000 Da; Homo sapiens [Schulz 2012]

pH optimum:
- 7.5 (assay at); Homo sapiens [Xu 2006]
- 8 (assay at); Homo sapiens [Shen 2006b]

Temperature optimum:
- 25 °C (assay at); Homo sapiens [Shen 2006b]
- 30 °C (assay at); Danio rerio, Homo sapiens [Schulz 2012]
- 37 °C (assay at); Homo sapiens [Xu 2006, Xu 2005]

Crystal structure:
- SENP1 crystallization is performed at 20°C using a sitting drop vapour-diffusion method. Single diamond-shaped crystals are grown after 2 days from equal volumes of protein solution (20 mg/ml in 20 mM Tris/HCl, pH 8.0, and 50 mM NaCl) and reservoir solution containing 100 mM CoCl2, 0.1 M Mes, pH 6.5, and 1.8 M (NH4)2SO4. The structure of SENP1 is determined to 2.45 A. NaBH4 is used to trap a stable thiohemiacetal transition-state analogue between Cys602 of SENP1 and Gly92 of SUMO-2, determination of the structure of this complex to 3.2 A. Crystallization and structure determination of the SENP1-SUMO-2 complex; Homo sapiens [Shen 2006b]
- X-ray structure of SENP1CC603S-SUMO-1 complex at 2.8 A resolution; Homo sapiens [Xu 2006]

Cloning:
- cloning of the His-tagged catalytic domain of SENP1, SENP1c, aa419-aa643, from PC-3 cell cDNA library, cloned into pET28a(+) vector, and expressed in Escherichia coli strain BL21; Homo sapiens [Qiao 2011]
- crystallization of a complex of SENP1 C603A bound to full-length SUMO-1 and determination of the structure by X-ray crystallography. Two structures of SENP1 C603A in complex with the SUMO-1 precursor and RanGAP1-SUMO-1; Homo sapiens [Shen 2006a]
- expression in Escherichia coli; Homo sapiens [Kim 2005]
- expression in Escherichia coli BL21; Homo sapiens [Xu 2005]
- expression of GFP-tagged SENP2 in HeLa cells; Homo sapiens [Cubenas-Potts 2013]
- expression of wild-type and mutant enzymes in MEF, 293T, and 3T3-L1 cells, real-time quantitative PCR expression analysis; Homo sapiens [Liu 2014]
- gene SP1, recombinant expression of GFP-tagged or untagged SENP1 and the catalytically dead enzyme mutant transiently in HeLa cells; Homo sapiens [Chow 2012]
- overexpression of a catalytically inactive/dominant negative Cys-to-Ser SENP1 mutant; Homo sapiens [Chen 2013]
- quantitative real-time PCR expression analysis; Homo sapiens [Ma 2014]
- recombinant expression of wild-type Flag-tagged C13orf22l and C13orf22lcat mutant comprising amino acid residues 312-649 in HeLa cells; Danio rerio [Schulz 2012]
- recombinant expression of YFP-tagged enzyme USPL1 in HeLa cell nucleoplasm, and of HA-tagged enzyme in Cajal bodies, co-expression with suicide inhibitor Strep-TEV-HA-SUMO-vinylmethylester, recombinant expression of truncated enzyme variant USPL1cat as His-GST-TEV-USPL1cat; Homo sapiens [Schulz 2012]
- SENP1, recombinant expression of wild-type and mutant enzymes; Mus musculus [Sharma 2013]
- the catalytic core domain of SENP1 (amino acids 415-643) and mutants are cloned into the vector pEHISTEV and expressed as a N-terminally His-tagged protein. The recombinant proteins are expressed in Escherichia coli Bl21(DE3) cells; Homo sapiens [Shen 2006b]

Purification:
- recombinant His-tagged catalytic domain SENP1c, aa419-aa643 from Escherichia coli strain BL21 by nickel affinity chromatography; Homo sapiens [Qiao 2011]

Application:
- diagnostics (SENP1 may serve as a potential diagnostic and therapeutic target of pancreatic ductal adenocarcinoma); Homo sapiens [Ma 2014]
- diagnostics (enzyme SENP1 is an important cancer metastasis-related molecule and may be a prognostic marker and a therapeutic target for metastasis in prostate cancer patients); Homo sapiens [Yan 2016]
- drug development (SENP1 is a potential therapeutic target for the treatment of prostate cancers); Homo sapiens [Qiao 2011]
- drug development (SENP1 is an essential gene and is a potential target for developing therapeutic agents for cancer); Homo sapiens [Chen 2014]
- drug development (the enzyme is a drug target for development of small molecule drugs against prostate cancer); Homo sapiens [Chen 2012]
- medicine (SENP1 is overexpressed in most of colon cancer tissues. SENP1 regulates the in vitro and in vivo growth of colon cancer cells with the upregulated expression of CDK inhibitors); Homo sapiens [Xu 2011]
- medicine (SENP1 overexpression induces transformation of the normal prostate gland and gradually facilitates the onset of high-grade prostatic intraepithelial neoplasiade. SUMOylation plays a critical role in prostate pathogenesis through induction of HIF1alpha-dependent angiogenesis and enhanced cell proliferation); Mus musculus [Bawa-Khalfe 2010]
- medicine (diagnostic value of measuring the urinary content of SENP1 mRNAs for detection of tumor recurrence); Homo sapiens [Brems-Eskildsen 2010]
- medicine (the expression of SENP1 is positively correlated with the malignant grades of astrocytoma. The NF-kappaB and Akt signaling pathways in glioblastoma multiforme tissues are activated. Knock-down of endogenous SENP1 promotes cell apoptosis. Downregulation of SENP1 expression can inhibit the phosphorylation of IkappaBalpha and Akt, and also the expression of its downstream regulation factors Bcl-xL and cyclinD1); Homo sapiens [Xia 2016]

Enzyme: EC 3.4.22.B70: SENP1 peptidase.
Names used:
- C13orf22l; Danio rerio [Schulz 2012]
- SENP; Homo sapiens [Chen 2013]
- SENP1; Homo sapiens, Mus musculus [Bawa-Khalfe 2007, Shen 2006a, Yates 2008, Xu 2005, Shen 2006b, Witty 2010, Xu 2011, Li 2008, Bawa-Khalfe 2010, Xu 2010, Cheng 2004, Kaikkonen 2009, Qiao 2011, Chen 2012, Yan 2016, Chen 2013, Sharma 2013, Cai 2012, Liu 2014, Cubenas-Potts 2013, Chow 2014, Chen 2014, Chow 2012, Wu 2014, Ma 2014]
- sentrin-specific protease 1; Homo sapiens [Shen 2006b, Bailey 2004]
- sentrin-specific protease 1 (UniProt); Homo sapiens [Liu 2014]
- sentrin/SUMO-specific protease 1; Homo sapiens [Chen 2012, Cai 2012, Chow 2014]
- small ubiquitin-like modifier protein-specific protease 1; Homo sapiens [Liu 2014]
- small ubiquitin-related modifier-specific isopeptidase; Homo sapiens [Cubenas-Potts 2013]
- SUMO isopeptidase; Homo sapiens, Danio rerio [Plant 2010, Schulz 2012]
- SUMO protease; Homo sapiens, Danio rerio [Yan 2016, Chen 2013, Schulz 2012]
- SUMO protein-specific protease 1; Homo sapiens [Liu 2014]
- SUMO-specific isopeptidase; Homo sapiens [Cubenas-Potts 2013]
- SUMO-specific protease; Homo sapiens, Danio rerio [Qiao 2011, Schulz 2012, Chen 2014, Ma 2014]
- SUMO-specific protease 1; Homo sapiens [Xu 2011, Cai 2012, Wu 2014]
- ubiquitin-specific protease-like 1; Homo sapiens [Schulz 2012]
- USPL1; Homo sapiens [Schulz 2012]

References:
[Xu 2006] Xu, Z.; Chau, S.F.; Lam, K.H.; Chan, H.Y.; Ng, T.B.; Au, S.W. Crystal structure of the SENP1 mutant C603S-SUMO complex reveals the hydrolytic mechanism of SUMO-specific protease (2006), Biochem. J., 398, 345-352.
[Bawa-Khalfe 2007] Bawa-Khalfe, T.; Cheng, J.; Wang, Z.; Yeh, E.T. Induction of the SUMO-specific protease 1 transcription by the androgen receptor in prostate cancer cells (2007), J. Biol. Chem., 282, 37341-37349.
[Shen 2006a] Shen, L.; Tatham, M.H.; Dong, C.; Zagorska, A.; Naismith, J.H.; Hay, R.T. SUMO protease SENP1 induces isomerization of the scissile peptide bond (2006), Nat. Struct. Mol. Biol., 13, 1069-1077.
[Yates 2008] Yates, K.E.; Korbel, G.A.; Shtutman, M.; Roninson, I.B.; DiMaio, D. Repression of the SUMO-specific protease Senp1 induces p53-dependent premature senescence in normal human fibroblasts (2008), Aging Cell, 7, 609-621.
[Xu 2005] Xu, Z.; Au, S.W. Mapping residues of SUMO precursors essential in differential maturation by SUMO-specific protease, SENP1 (2005), Biochem. J., 386, 325-330.
[Shen 2006b] Shen, L.N.; Dong, C.; Liu, H.; Naismith, J.H.; Hay, R.T. The structure of SENP1-SUMO-2 complex suggests a structural basis for discrimination between SUMO paralogues during processing (2006), Biochem. J., 397, 279-288.
[Witty 2010] Witty, J.; Aguilar-Martinez, E.; Sharrocks, A.D. SENP1 participates in the dynamic regulation of Elk-1 SUMOylation (2010), Biochem. J., 428, 247-254.
[Brems-Eskildsen 2010] Brems-Eskildsen, A.S.; Zieger, K.; Toldbod, H.; Holcomb, C.; Higuchi, R.; Mansilla, F.; Munksgaard, P.P.; Borre, M.; Orntoft, T.F.; Dyrskjot, L. Prediction and diagnosis of bladder cancer recurrence based on urinary content of hTERT, SENP1, PPP1CA, and MCM5 transcripts (2010), BMC Cancer, 10, 646.
[Xu 2011] Xu, Y.; Li, J.; Zuo, Y.; Deng, J. Wang, L.S.; Chen, G.Q.: SUMO-specific protease 1 regulates the in vitro and in vivo growth of colon cancer cells with the upregulated expression of CDK inhibitors (2011), Cancer Lett., 309, 78-84.
[Li 2008] Li, X.; Luo, Y.; Yu, L.; Lin, Y.; Luo, D.; Zhang, H.; He, Y.; Kim, Y.O.; Kim, Y.; Tang, S.; Min, W. SENP1 mediates TNF-induced desumoylation and cytoplasmic translocation of HIPK1 to enhance ASK1-dependent apoptosis (2008), Cell Death Differ., 15, 739-750.
[Kim 2005] Kim, Y.H.; Sung, K.S.; Lee, S.J.; Kim, Y.O.; Choi, C.Y.; Kim, Y. Desumoylation of homeodomain-interacting protein kinase 2 (HIPK2) through the cytoplasmic-nuclear shuttling of the SUMO-specific protease SENP1 (2005), FEBS Lett., 579, 6272-6278.
[Bailey 2004] Bailey, D.; O'Hare, P. Characterization of the localization and proteolytic activity of the SUMO-specific protease, SENP1 (2004), J. Biol. Chem., 279, 692-703.
[Bawa-Khalfe 2010] Bawa-Khalfe, T.; Cheng, J.; Lin, S.H.; Ittmann, M.M.; Yeh, E.T. SENP1 induces prostatic intraepithelial neoplasia through multiple mechanisms (2010), J. Biol. Chem., 285, 25859-25866.
[Xu 2010] Xu, Y.; Zuo, Y.; Zhang, H.; Kang, X.; Yue, F.; Yi, Z.; Liu, M.; Yeh, E.T.; Chen, G.; Cheng, J. Induction of SENP1 in endothelial cells contributes to hypoxia-driven VEGF expression and angiogenesis (2010), J. Biol. Chem., 285, 36682-36688.
[Cheng 2004] Cheng, J.; Wang, D.; Wang, Z.; Yeh, E.T. SENP1 enhances androgen receptor-dependent transcription through desumoylation of histone deacetylase 1 (2004), Mol. Cell. Biol., 24, 6021-6028.
[Kaikkonen 2009] Kaikkonen, S.; Jääskeläinen, T.; Karvonen, U.; Rytinki, M.M.; Makkonen, H.; Gioeli, D.; Paschal, B.M.; Palvimo, J.J. SUMO-specific protease 1 (SENP1) reverses the hormone-augmented SUMOylation of androgen receptor and modulates gene responses in prostate cancer cells (2009), Mol. Endocrinol., 23, 292-307.
[Plant 2010] Plant, L.D.; Dementieva, I.S.; Kollewe, A.; Olikara, S.; Marks, J.D.; Goldstein, S.A. One SUMO is sufficient to silence the dimeric potassium channel K2P1 (2010), Proc. Natl. Acad. Sci. USA, 107, 10743-10748.
[Qiao 2011] Qiao, Z.; Wang, W.; Wang, L.; Wen, D.; Zhao, Y.; Wang, Q.; Meng, Q.; Chen, G.; Wu, Y.; Zhou, H. Design, synthesis, and biological evaluation of benzodiazepine-based SUMO-specific protease 1 inhibitors (2011), Bioorg. Med. Chem. Lett., 21, 6389-6392.
[Chen 2012] Chen, Y.; Wen, D.; Huang, Z.; Huang, M.; Luo, Y.; Liu, B.; Lu, H.; Wu, Y.; Peng, Y.; Zhang, J. 2-(4-Chlorophenyl)-2-oxoethyl 4-benzamidobenzoate derivatives, a novel class of SENP1 inhibitors: Virtual screening, synthesis and biological evaluation (2012), Bioorg. Med. Chem. Lett., 22, 6867-6870.
[Yan 2016] Yan, X.M.; Xu, Z.Q.; Zhou, Y.; Wang, J.; Pan, J.; Yuan, L.Q.; Fu, M.C.; Xia, H.L.; Cao, X.; Zhang, T. SENP1 regulates cell migration and invasion in neuroblastoma (2016), Biotechnol. Appl. Biochem., 63, 435-440.
[Chen 2013] Chen, C.H.; Chang, C.C.; Lee, T.H.; Luo, M.; Huang, P.; Liao, P.H.; Wei, S.; Li, F.A.; Chen, R.H.; Zhou, X.Z.; Shih, H.M.; Lu, K.P. SENP1 deSUMOylates and regulates Pin1 protein activity and cellular function (2013), Cancer Res., 73, 3951-3962.
[Sharma 2013] Sharma, P.; Yamada, S.; Lualdi, M.; Dasso, M.; Kuehn, M.R. Senp1 is essential for desumoylating Sumo1-modified proteins but dispensable for Sumo2 and Sumo3 deconjugation in the mouse embryo (2013), Cell Rep., 3, 1640-1650.
[Schulz 2012] Schulz, S.; Chachami, G.; Kozaczkiewicz, L.; Winter, U.; Stankovic-Valentin, N.; Haas, P.; Hofmann, K.; Urlaub, H.; Ovaa, H.; Wittbrodt, J.; Meulmeester, E.; Melchior, F. Ubiquitin-specific protease-like 1 (USPL1) is a SUMO isopeptidase with essential, non-catalytic functions (2012), EMBO Rep., 13, 930-938.
[Cai 2012] Cai, R.; Yu, T.; Huang, C.; Xia, X.; Liu, X.; Gu, J.; Xue, S.; Yeh, E.T.; Cheng, J. SUMO-specific protease 1 regulates mitochondrial biogenesis through PGC-1alpha (2012), J. Biol. Chem., 287, 44464-44470.
[Liu 2014] Liu, B.; Wang, T.; Mei, W.; Li, D.; Cai, R.; Zuo, Y.; Cheng, J. Small ubiquitin-like modifier (SUMO) protein-specific protease 1 de-SUMOylates Sharp-1 protein and controls adipocyte differentiation (2014), J. Biol. Chem., 289, 22358-22364.
[Cubenas-Potts 2013] Cubenas-Potts, C.; Goeres, J.D.; Matunis, M.J. SENP1 and SENP2 affect spatial and temporal control of sumoylation in mitosis (2013), Mol. Biol. Cell, 24, 3483-3495.
[Chow 2014] Chow, K.H.; Elgort, S.; Dasso, M.; Powers, M.A.; Ullman, K.S. The SUMO proteases SENP1 and SENP2 play a critical role in nucleoporin homeostasis and nuclear pore complex function (2014), Mol. Biol. Cell, 25, 160-168.
[Chen 2014] Chen, C.H.; Namanja, A.T.; Chen, Y. Conformational flexibility and changes underlying activation of the SUMO-specific protease SENP1 by remote substrate binding (2014), Nat. Commun., 5, 4968.
[Chow 2012] Chow, K.H.; Elgort, S.; Dasso, M.; Ullman, K.S. Two distinct sites in Nup153 mediate interaction with the SUMO proteases SENP1 and SENP2 (2012), Nucleus, 3, 349-358.
[Wu 2014] Wu, R.; Cui, Y.; Yuan, X.; Yuan, H.; Wang, Y.; He, J.; Zhao, J.; Peng, S. SUMO-specific protease 1 modulates cadmium-augmented transcriptional activity of androgen receptor (AR) by reversing AR SUMOylation (2014), Toxicol. Lett., 229, 405-413.
[Ma 2014] Ma, C.; Wu, B.; Huang, X.; Yuan, Z.; Nong, K.; Dong, B.; Bai, Y.; Zhu, H.; Wang, W.; Ai, K. SUMO-specific protease 1 regulates pancreatic cancer cell proliferation and invasion by targeting MMP-9 (2014), Tumour Biol., 35, 12729-12735.
[Xia 2016] Xia, W.; Tian, H.; Cai, X.; Kong, H.; Fu, W.; Xing, W.; Wang, Y.; Zou, M.; Hu, Y.; Xu, D. Inhibition of SUMO-specific protease 1 induces apoptosis of astroglioma cells by regulating NF-kappaB/Akt pathways (2016), Gene, 595, 175-179 .